# GABRG2
Type: protein
Organism: Homo sapiens
Identifier: P18507
Protein name: Gamma-aminobutyric acid receptor subunit gamma-2

Curated causal relations that act on it:
- PRKCE (Protein kinase C epsilon type) down-regulates the activity of GABRG2 by phosphorylation at Ser366 (FVSNRKPsKDKDKKK).
  Evidence (PMID 17875639; in vitro): Protein kinase C epsilon regulates gamma-aminobutyrate type A receptor sensitivity to ethanol and benzodiazepines through phosphorylation of gamma2 subunits. Our findings indicate that PKCepsilon phosphorylation of gamma2 regulates the response of GABA(A) receptors to specific allosteric modulators, and, in particular, PKCepsilon inhibition renders these receptors sensitive to low intoxicating concentrations of ethanol.